An enzyme

Reaction:
* dTTP + H2O = dTDP + phosphate

Reactions in KEGG:
* UTP + H2O <=> UDP + Orthophosphate (R00159)
* dUTP + H2O <=> dUDP + Orthophosphate (R02330)
* dTTP + H2O <=> dTDP + Orthophosphate (R02095)

Substrates:
* dTTP; H2O

Products:
* dTDP; phosphate

Pathways:
* Pyrimidine metabolism (map00240)
* Metabolic pathways (map01100)

Name of this enzyme: thymidine-triphosphatase
EC 3.6.1.39
Class: Hydrolases > Acting on acid anhydrides > In phosphorus-containing anhydrides
Systematic name: dTTP nucleotidohydrolase
Also called: thymidine triphosphate nucleotidohydrolase; dTTPase; deoxythymidine-5'-triphosphatase

Comment:
* Also acts, more slowly, on dUTP and UTP.

History:
* EC 3.6.1.39 created 1984

References:
* Dahlmann N. Human serum thymidine triphosphate nucleotidohydrolase: purification and properties of a new enzyme. Biochemistry 21:6634-9 (1982) PMID:6297538
